Pathway: lipoprotein biosynthesis (signal peptide cleavage)
Organism: Shewanella sp. (strain MR-7)

Class: Protein modification

Member: Lipoprotein signal peptidase, gene lspA (Shewmr7_3038), UniProt Q0HS83, EC 3.4.23.36
  Release of signal peptides from bacterial membrane prolipoproteins. Hydrolyzes -Xaa-Yaa-Zaa-|-(S,diacylglyceryl)Cys-, in which Xaa is hydrophobic (preferably Leu), and Yaa (Ala or Ser) and Zaa (Gly or Ala) have small, neutral side chains.
  Location: Cell inner membrane; Multi-pass membrane protein
  Function: This protein specifically catalyzes the removal of signal peptides from prolipoproteins.
  Evidence for the pathway: by sequence model
